Curated chemical-gene interactions, Comparative Toxicogenomics Database (part 1 of 3)
Organism: Mus musculus

The compound results in increased expression of mRNA:
- Adora2a, Ano3, Arpp21, Atrx, Bcl11b, Camk2a, Cirbp, Cmtm5, Cnr1, Crh, Dlg4, Drd1, Dusp6, Egr1, Egr3, Fam107a, Foxp1, Gabrg2, Gcnt2, Gpr88, Grm5, Hnrnpl, Homer1, Hpca, Junb, Lmo7, Lpl, Mctp1, Nr4a1, Nrxn3, Ppp3r1, Rem2, Sdc4, Sertad4, Sgk1, Sowaha, St8sia3, Strip2, Syne1, Ugt1a5, Zic1 (PMID 21955143)
- Aqp1, Asic4, Bex4, C1ql3, Calb1, Carhsp1, Cdh22, Cldn2, Ctnnal1, Cux2, Dhrs7b, Dlx5, Dock10, Ephx2, Erp44, Gabra4, Gad2, Gal, Glra2, Hs6st2, Htr3a, Me3, Mpeg1, Pknox1, Rab11b, Rgs6, Rrm2b, Sst, Syt5, Tac1, Trh, Trhr, Ttll11, Zfp239 (PMID 21178816)
- Agrp, Arl4d, Ca2, Cartpt, Cd79b, Cep83, Cpe, Cyp27a1, Dscaml1, Fn1, Hmgcs2, Hnrnpdl, Lcn2, Lepr, Lrpprc, Mcl1, Npy, Pcsk1n, Pnpla3, Pomc, Ptdss2, Pyy, Slc6a18, Srxn1, Sult1a1 (PMID 20144693)
- Crem, Egr2, Egr4, Fosb (PMID 22454534)
- Dnmt1, Eed, Suz12 (PMID 33891991)
- Fas, Fasl, Tnfsf10 (PMID 16210602)
- Bdnf (PMID 19033880)
- Drd2 (PMID 17063042)
- Itgam (PMID 37981055)
- Nos2 (PMID 11590188)
- Tlr2 (PMID 37394652)

The compound results in decreased expression of mRNA:
- Abtb3, Adgra1, Ak5, Aqp4, Bcas1, Bok, Cap1, Cbln1, Ccdc136, Cck, Cryab, Csdc2, Dhcr24, Efhd1, Fxyd7, Gal, Gfap, Gjc2, Gng11, Gpr6, Gprc5b, Hmgcs1, Hsd11b1, Igsf1, Lin7c, Litaf, Nrn1, Ntng1, Opalin, Patj, Pde10a, Pdlim2, Phldb1, Piga, Plcd4, Plekhg1, Pllp, Prkcd, Prr18, Pvalb, Ramp3, Rph3a, S100b, Septin8, Serpinb1a, Serpinf1, Shox2, Slc17a6, Slc6a7, Syt9, Tmcc3, Tmem125, Tmem163, Tmem63a, Tomm70a, Tubb4a (PMID 21955143)
- Avpr1a, Dnah3, Dync1h1, Fbn1, Gh, Lrp1, Myo19, Nav1, Reln (PMID 21178816)
- CXCL12A, Klrk1, Npy1r, Pycard (PMID 20144693)
- Mbd3, Rbbp5, Tet1 (PMID 33891991)
- Nes, Oprm1 (PMID 26877219)
- Bdnf (PMID 25643298)

The compound results in increased expression of protein:
- Aif1, Atf4, Ddit3, Hspa5, Nlrp3, Pycard, Tlr2 (PMID 37394652)
- Il1b, Il6, Tlr4, Tnf (PMID 24756886)
- Cybb, Hmox1, Sod2 (PMID 14871405)
- Il13, Il4 (PMID 16210602)
- Bax (PMID 10809959)
- Bdnf (PMID 27461790)
- Calca (PMID 20359526)
- Casp3 (PMID 18756534)
- Creb1 (PMID 23292329)
- Fos (PMID 12934646)
- Grin2a (PMID 12878694)
- Nos2 (PMID 15220775)
- Oprm1 (PMID 21957251)
- Ptgs2 (PMID 16325209)
- Smpd1 (PMID 22825003)
- Vegfa (PMID 19356684)

The compound deficiency results in decreased expression of mRNA:
- Arpp21, Bcl11b, Cnr1, Drd1, Drd2, Foxp1, Gcnt2, Gpr88, Grm5, Hpca, Pde10a, Pdyn, Penk, St8sia3, Strip2 (PMID 27126842)

The compound affects the expression of mRNA:
- Cxxc1, Dnmt3a, Dnmt3b, Ehmt1, Ehmt2, Ezh2, Kmt2a, Mbd1, Mbd4, Setd1a, Setd1b, Tet2, Tet3, Trdmt1 (PMID 33891991)
- Ndufab1 (PMID 20144693)

The compound results in increased activity of protein:
- CYP2B6, CYP2C19, CYP2D6 (PMID 35914676)
- Casp3, Casp8 (PMID 11590188)
- Elk1 (PMID 22454534)
- Mmp9 (PMID 20519536)
- Oprm1 (PMID 17996026)

The compound results in increased phosphorylation of protein:
- Grin1, Grin2b, Mapk1, Mapk3 (PMID 20519536)
- Creb1 (PMID 27461790)
- Eif2ak3 (PMID 37394652)
- Oprm1 (PMID 18652891)
- Stat3 (PMID 18385270)

The compound deficiency results in increased expression of mRNA:
- Crh, Dusp6, Egr1, Hnrnpl, Ppp3r1, Sdc4, Tac1 (PMID 27126842)

The compound results in increased expression of protein modified form:
- Akt1, Gsk3b (PMID 20600172)
- Mapk1, Prkcg (PMID 20359526)

The compound affects the expression of protein:
- Rab3a, Slc17a7 (PMID 16522322)
- Il12b (PMID 16299287)

The compound results in increased expression of protein alternative form:
- Casp3 (PMID 18832014)
- Pdyn (PMID 20359526)

The compound results in decreased expression of:
- Ifng, Il2 (PMID 11590188)

The compound affects the activity of protein:
- Oprk1 (PMID 18385270)
- Trpv1 (PMID 22189556)

The compound results in increased cleavage of protein:
- Casp3 (PMID 37394652)

The compound results in decreased activity of protein:
- Cyp1a2 (PMID 35914676)

The compound deficiency affects the expression of protein:
- Fos (PMID 27126842)

The compound affects the phosphorylation of protein:
- Grin1 (PMID 17996026)

The compound results in decreased expression of protein:
- Il1a (PMID 12182845)

Interactions in context:
- [ADCY8 protein co-treated with ADCY1 protein] affects the susceptibility to the compound (PMID 16914643)
- ADCY8 protein affects the susceptibility to the compound (PMID 16914643)
- ADORA1 protein affects the susceptibility to the compound (PMID 9407998)
- ADORA2A protein affects the susceptibility to the compound (PMID 14756803)
- corilagin inhibits the reaction [the compound results in increased expression of AIF1 protein] (PMID 37394652)
- Minocycline inhibits the reaction [the compound results in increased expression of AIF1 protein] (PMID 37394652)
- TLR2 protein inhibits the reaction [corilagin inhibits the reaction [the compound results in increased expression of AIF1 protein]] (PMID 37394652)
- Tunicamycin inhibits the reaction [corilagin inhibits the reaction [the compound results in increased expression of AIF1 protein]] (PMID 37394652)
- Naloxone inhibits the reaction [the compound results in increased expression of AKT1 protein modified form] (PMID 20600172)
- ARRB2 protein affects the susceptibility to the compound (PMID 23300227, 24063433)
- corilagin inhibits the reaction [the compound results in increased expression of ATF4 protein] (PMID 37394652)
- TLR2 protein inhibits the reaction [corilagin inhibits the reaction [the compound results in increased expression of ATF4 protein]] (PMID 37394652)
- TGFB1 protein affects the reaction [the compound results in increased expression of BAX protein] (PMID 10809959)
- AM 251 inhibits the reaction [the compound results in increased expression of BDNF protein] (PMID 27461790)
- BDNF protein inhibits the reaction [NR4A2 protein affects the susceptibility to the compound] (PMID 25643298)
- Curcumin inhibits the reaction [the compound results in increased expression of BDNF mRNA] (PMID 19033880)
- GRIK1 protein affects the reaction [the compound results in increased expression of CALCA protein] (PMID 20359526)
- CAMK2A protein affects the susceptibility to the compound (PMID 20053885)
- corilagin inhibits the reaction [the compound results in increased cleavage of CASP3 protein] (PMID 37394652)
- Minocycline inhibits the reaction [the compound results in increased cleavage of CASP3 protein] (PMID 37394652)
- Naloxone inhibits the reaction [the compound results in increased activity of CASP3 protein] (PMID 20600172)
- Naloxone inhibits the reaction [the compound results in increased expression of CASP3 protein alternative form] (PMID 20600172)
- SB 203580 inhibits the reaction [the compound results in increased activity of CASP3 protein] (PMID 20600172)
- TLR2 protein inhibits the reaction [corilagin inhibits the reaction [the compound results in increased cleavage of CASP3 protein]] (PMID 37394652)
- Tunicamycin inhibits the reaction [corilagin inhibits the reaction [the compound results in increased cleavage of CASP3 protein]] (PMID 37394652)
- CAT protein inhibits the reaction [the compound results in increased abundance of Hydrogen Peroxide] (PMID 14871405)
- CCKBR protein affects the susceptibility to the compound (PMID 11403953, 11880531)
- CD38 affects the susceptibility to the compound (PMID 20551293)
- CHRM5 protein affects the susceptibility to the compound (PMID 12154229)
- COMT protein affects the susceptibility to the compound (PMID 18834357)
- AM 251 inhibits the reaction [the compound results in increased phosphorylation of CREB1 protein] (PMID 27461790)
- suvorexant inhibits the reaction [the compound results in increased expression of CREB1 protein] (PMID 33609567)
- CRHR1 gene mutant form inhibits the reaction [[the compound co-treated with Naloxone] results in increased phosphorylation of TH protein] (PMID 25582704)
- Saquinavir inhibits the reaction [the compound results in increased expression of CYBB protein] (PMID 14871405)
- corilagin inhibits the reaction [the compound results in increased expression of DDIT3 protein] (PMID 37394652)
- TLR2 protein inhibits the reaction [corilagin inhibits the reaction [the compound results in increased expression of DDIT3 protein]] (PMID 37394652)
- 2-(2-chloro-4-iodophenylamino)-N-cyclopropylmethoxy-3,4-difluorobenzamide inhibits the reaction [the compound results in increased expression of EGR4 mRNA] (PMID 22454534)
- EGR4 protein affects the susceptibility to the compound (PMID 22454534)
- [the compound results in increased activity of ELK1 protein] which results in increased expression of EGR4 mRNA (PMID 22454534)
- corilagin inhibits the reaction [the compound results in increased phosphorylation of EIF2AK3 protein] (PMID 37394652)
- TLR2 protein inhibits the reaction [corilagin inhibits the reaction [the compound results in increased phosphorylation of EIF2AK3 protein]] (PMID 37394652)
- ELK1 protein affects the susceptibility to the compound (PMID 22454534)
- [FAS protein binds to FASL protein] affects the reaction [the compound results in increased expression of IL4 protein] (PMID 16210602)
- [the compound co-treated with Dehydroepiandrosterone Sulfate] results in decreased expression of FOS protein (PMID 15196791)
- [the compound co-treated with Dizocilpine Maleate] inhibits the reaction [Naloxone results in increased expression of FOS protein] (PMID 15196794)
- Plant Extracts inhibits the reaction [the compound results in increased expression of FOS protein] (PMID 12934646)
- the compound promotes the reaction [GNAI2 protein binds to RGS17 protein] (PMID 18652891)
- the compound promotes the reaction [GNAZ protein binds to RGS17 protein] (PMID 18652891)
- GRIA1 protein affects the susceptibility to the compound (PMID 11404432)
- GRIK1 protein affects the reaction [the compound results in increased expression of PDYN protein alternative form] (PMID 20359526)
- GRIK1 protein affects the susceptibility to the compound (PMID 20359526)
- MMP9 protein affects the reaction [the compound results in increased phosphorylation of GRIN1 protein] (PMID 20519536)
- [the compound results in increased activity of OPRM1 protein] which results in increased phosphorylation of GRIN1 protein (PMID 17996026)
- GRIN2A protein affects the susceptibility to the compound (PMID 12878694)
- MMP9 protein affects the reaction [the compound results in increased phosphorylation of GRIN2B protein] (PMID 20519536)
- Naloxone inhibits the reaction [the compound results in increased expression of GSK3B protein modified form] (PMID 20600172)
- HINT1 affects the reaction [the compound promotes the reaction [OPRM1 protein binds to MAPK1 protein]] (PMID 21235400)
- HINT1 affects the reaction [the compound promotes the reaction [OPRM1 protein binds to MAPK3 protein]] (PMID 21235400)
- HINT1 affects the reaction [the compound promotes the reaction [OPRM1 protein binds to RAF1 protein]] (PMID 21235400)
- HINT1 gene mutant form inhibits the reaction [the compound promotes the reaction [OPRM1 protein binds to PRKCA protein]] (PMID 18652891)
- HINT1 gene mutant form inhibits the reaction [the compound promotes the reaction [OPRM1 protein binds to PRKCB protein]] (PMID 18652891)
- HINT1 gene mutant form inhibits the reaction [the compound promotes the reaction [OPRM1 protein binds to PRKCG protein]] (PMID 18652891)
- HINT1 gene mutant form inhibits the reaction [the compound results in increased phosphorylation of OPRM1 protein] (PMID 18652891)
- HINT1 gene mutant form results in increased susceptibility to the compound (PMID 18652891)
- Chlorpheniramine inhibits the reaction [HRH1 results in decreased susceptibility to the compound] (PMID 12128009, 14569158)
- Cimetidine inhibits the reaction [HRH1 results in decreased susceptibility to the compound] (PMID 14569158)
- HRH1 results in decreased susceptibility to the compound (PMID 12128009, 14569158)
- Chlorpheniramine inhibits the reaction [HRH2 results in decreased susceptibility to the compound] (PMID 14569158)
- Cimetidine inhibits the reaction [HRH2 results in decreased susceptibility to the compound] (PMID 14569158)
- HRH2 protein results in decreased susceptibility to the compound (PMID 16806305)
- HRH2 results in decreased susceptibility to the compound (PMID 14569158)
- [zolantidine binds to and results in decreased activity of HRH2 protein] which results in increased susceptibility to the compound (PMID 16806305)
- corilagin inhibits the reaction [the compound results in increased expression of HSPA5 protein] (PMID 37394652)
- TLR2 protein inhibits the reaction [corilagin inhibits the reaction [the compound results in increased expression of HSPA5 protein]] (PMID 37394652)
- OPRM1 gene mutant form inhibits the reaction [the compound results in decreased expression of IFNG] (PMID 11590188)
- the compound affects the expression of [IL12A protein binds to IL12B protein] (PMID 16299287)
- Carrageenan inhibits the reaction [the compound results in decreased expression of IL1A protein] (PMID 12182845)
- Dexamethasone inhibits the reaction [Carrageenan inhibits the reaction [the compound results in decreased expression of IL1A protein]] (PMID 12182845)
- Dexamethasone inhibits the reaction [the compound inhibits the reaction [Carrageenan results in decreased expression of IL1A protein]] (PMID 12182845)
- the compound inhibits the reaction [Carrageenan results in decreased expression of IL1A protein] (PMID 12182845)
- Naloxone inhibits the reaction [Carrageenan inhibits the reaction [the compound results in decreased expression of IL1A protein]] (PMID 12182845)
- Naloxone inhibits the reaction [the compound inhibits the reaction [Carrageenan results in decreased expression of IL1A protein]] (PMID 12182845)
- corilagin inhibits the reaction [the compound results in increased expression of IL1B protein] (PMID 37394652)
- dorsomorphin inhibits the reaction [Resveratrol inhibits the reaction [the compound results in increased expression of IL1B protein]] (PMID 24756886)
- Minocycline inhibits the reaction [the compound results in increased expression of IL1B protein] (PMID 37394652)
- Resveratrol inhibits the reaction [the compound results in increased expression of IL1B protein] (PMID 24756886)
- TLR2 protein inhibits the reaction [corilagin inhibits the reaction [the compound results in increased expression of IL1B protein]] (PMID 37394652)
- Tunicamycin inhibits the reaction [corilagin inhibits the reaction [the compound results in increased expression of IL1B protein]] (PMID 37394652)
- OPRM1 gene mutant form inhibits the reaction [the compound results in decreased expression of IL2] (PMID 11590188)
- corilagin inhibits the reaction [the compound results in increased expression of IL6 protein] (PMID 37394652)
- dorsomorphin inhibits the reaction [Resveratrol inhibits the reaction [the compound results in increased expression of IL6 protein]] (PMID 24756886)
- Minocycline inhibits the reaction [the compound results in increased expression of IL6 protein] (PMID 37394652)
- Resveratrol inhibits the reaction [the compound results in increased expression of IL6 protein] (PMID 24756886)
- TLR2 protein inhibits the reaction [corilagin inhibits the reaction [the compound results in increased expression of IL6 protein]] (PMID 37394652)
- Tunicamycin inhibits the reaction [corilagin inhibits the reaction [the compound results in increased expression of IL6 protein]] (PMID 37394652)
- AM 251 inhibits the reaction [the compound results in increased phosphorylation of MAPK1 protein] (PMID 27461790)
- MMP9 protein affects the reaction [the compound results in increased phosphorylation of MAPK1 protein] (PMID 20519536)
- [the compound co-treated with Dehydroepiandrosterone Sulfate] results in decreased phosphorylation of MAPK1 protein (PMID 15196791)
- the compound promotes the reaction [OPRM1 protein binds to MAPK1 protein] (PMID 21235400)
- suvorexant inhibits the reaction [the compound results in increased phosphorylation of MAPK1 protein] (PMID 33609567)
- AM 251 inhibits the reaction [the compound results in increased phosphorylation of MAPK3 protein] (PMID 27461790)
- MMP9 protein affects the reaction [the compound results in increased phosphorylation of MAPK3 protein] (PMID 20519536)
- the compound promotes the reaction [OPRM1 protein binds to MAPK3 protein] (PMID 21235400)
- suvorexant inhibits the reaction [the compound results in increased phosphorylation of MAPK3 protein] (PMID 33609567)
- [7-nitroindazole results in decreased activity of NOS1 protein] inhibits the reaction [[the compound co-treated with Naloxone] results in increased activity of MMP9 protein] (PMID 20519536)
- [the compound co-treated with Naloxone] results in increased activity of MMP9 protein (PMID 20519536)
- corilagin inhibits the reaction [the compound results in increased expression of NLRP3 protein] (PMID 37394652)
- Minocycline inhibits the reaction [the compound results in increased expression of NLRP3 protein] (PMID 37394652)
- TLR2 protein inhibits the reaction [corilagin inhibits the reaction [the compound results in increased expression of NLRP3 protein]] (PMID 37394652)
- Tunicamycin inhibits the reaction [corilagin inhibits the reaction [the compound results in increased expression of NLRP3 protein]] (PMID 37394652)
- corilagin inhibits the reaction [the compound results in increased expression of NOS2 protein] (PMID 37394652)
- dorsomorphin inhibits the reaction [Resveratrol inhibits the reaction [the compound results in increased expression of NOS2 protein]] (PMID 24756886)
- Minocycline inhibits the reaction [the compound results in increased expression of NOS2 protein] (PMID 37394652)
- NOS2 protein affects the susceptibility to the compound (PMID 19751225)
- NOS2 protein promotes the reaction [[the compound results in increased expression of PTGS2 protein] which results in increased abundance of 6-Ketoprostaglandin F1 alpha] (PMID 16325209)
- NOS2 protein promotes the reaction [[the compound results in increased expression of PTGS2 protein] which results in increased abundance of Dinoprostone] (PMID 16325209)
- Resveratrol inhibits the reaction [the compound results in increased expression of NOS2 protein] (PMID 24756886)
- TLR2 protein inhibits the reaction [corilagin inhibits the reaction [the compound results in increased expression of NOS2 protein]] (PMID 37394652)
- Tunicamycin inhibits the reaction [corilagin inhibits the reaction [the compound results in increased expression of NOS2 protein]] (PMID 37394652)
- NR4A2 protein affects the susceptibility to the compound (PMID 25643298)
- NTSR1 protein affects the susceptibility to the compound (PMID 20727387)
- the compound inhibits the reaction [Zymosan results in decreased expression of OPRK1 mRNA] (PMID 15979727)
- [J 113397 binds to and results in decreased activity of OPRL1 protein] which affects the susceptibility to the compound (PMID 11027224)
- Dizocilpine Maleate inhibits the reaction [the compound promotes the reaction [OPRM1 protein binds to PRKCA protein]] (PMID 18652891)
- Dizocilpine Maleate inhibits the reaction [the compound promotes the reaction [OPRM1 protein binds to PRKCG protein]] (PMID 18652891)
- the compound affects the reaction [Enkephalin, Ala(2)-MePhe(4)-Gly(5)- binds to OPRM1 protein] (PMID 19800397)
- the compound binds to and affects the activity of OPRM1 protein (PMID 19800397)
- the compound binds to and results in increased activity of OPRM1 protein (PMID 11272841, 12605406)
- the compound promotes the reaction [OPRM1 protein binds to PRKCA protein] (PMID 18652891)
- the compound promotes the reaction [OPRM1 protein binds to PRKCB protein] (PMID 18652891)
- the compound promotes the reaction [OPRM1 protein binds to PRKCG protein] (PMID 18652891, 21235400)
- the compound promotes the reaction [OPRM1 protein binds to RAF1 protein] (PMID 21235400)
- Naloxone inhibits the reaction [the compound results in increased phosphorylation of OPRM1 protein] (PMID 21957251)
- OPRM1 affects the activity of the compound (PMID 12213227)
- OPRM1 protein affects the susceptibility to the compound (PMID 10803207)
- [phenylalanyl-cyclo(cysteinyltyrosyl-tryptophyl-ornithyl-threonyl-penicillamine)threoninamide binds to and results in decreased activity of OPRM1 protein] which results in decreased susceptibility to the compound (PMID 17996026)
- Tetradecanoylphorbol Acetate inhibits the reaction [the compound promotes the reaction [OPRM1 protein binds to PRKCG protein]] (PMID 18652891)
- valyl-prolyl-aspartyl-prolyl-arginine inhibits the reaction [the compound results in increased activity of OPRM1 protein] (PMID 11272841)
- [Zymosan co-treated with the compound] results in increased expression of OPRM1 mRNA (PMID 15979727)
- [Zymosan co-treated with the compound] results in increased expression of PDYN mRNA (PMID 15979727)
- PER2 protein affects the susceptibility to the compound (PMID 20434889)
- PLAT protein affects the susceptibility to the compound (PMID 16619846)
- PLCB1 protein affects the susceptibility to the compound (PMID 16405873)
- PLG protein affects the susceptibility to the compound (PMID 16619846)

Compound: Morphine (MeSH D009020)
